A lipid-related gene of Macaca mulatta (LIPID MAPS Proteome Database).

This is OXCT1, 3-oxoacid CoA transferase 1 (Macaca mulatta).